threonine-phosphate decarboxylase
Rhea reaction RHEA:11492

Enzyme classification: EC 4.1.1.81, threonine-phosphate decarboxylase
Equation: O-phospho-L-threonine + H(+) = (R)-1-aminopropan-2-yl phosphate + CO2
Left side:
- O-phospho-L-threonine [O-phosphonato-L-threonine(2−)]: CHEBI:58675; formula C4H8NO6P, charge -2; SMILES C[C@@H](OP(=O)([O-])[O-])[C@H]([NH3+])C(=O)[O-]
- H(+) [hydron]: CHEBI:15378; formula H, charge 1; SMILES [H+]
Right side:
- (R)-1-aminopropan-2-yl phosphate [(R)-1-ammoniopropan-2-yl phosphate(1−)]: CHEBI:58563; formula C3H9NO4P, charge -1; SMILES C[C@H](C[NH3+])OP(=O)([O-])[O-]
- CO2 [carbon dioxide]: CHEBI:16526; formula CO2, charge 0; SMILES O=C=O
Reaction SMILES (left to right): C[C@@H](OP(=O)([O-])[O-])[C@H]([NH3+])C(=O)[O-].[H+]>>C[C@H](C[NH3+])OP(=O)([O-])[O-].O=C=O
Status: approved, chemically balanced.
Gene Ontology function: GO:0048472 threonine-phosphate decarboxylase activity
Cross-references: MetaCyc 4.1.1.81-RXN; KEGG R06530

Enzymes curated in Swiss-Prot (7 proteins, 7 organisms):
- Rhizobium meliloti (Ensifer meliloti) (Sinorhizobium meliloti): cobC, Threonine-phosphate decarboxylase (A0A499W357; experimental; PMID:39366178)
- Salmonella typhimurium (strain LT2 / SGSC1412 / ATCC 700720): cobD, Threonine-phosphate decarboxylase (P97084; experimental; PMID:9446573)
- Caldanaerobacter subterraneus subsp. tengcongensis (strain DSM 15242 / JCM 11007 / NBRC 100824 / MB4) (Thermoanaerobacter tengcongensis): cobD, Putative threonine-phosphate decarboxylase (Q8R5U4)
- Leptospira interrogans serogroup Icterohaemorrhagiae serovar Lai (strain 56601): cobDQ, Adenosylcobalamin biosynthesis bifunctional protein CobDQ (Q8EXQ7)
- Pseudomonas aeruginosa (strain ATCC 15692 / DSM 22644 / CIP 104116 / JCM 14847 / LMG 12228 / 1C / PRS 101 / PAO1): cobC, Threonine-phosphate decarboxylase (Q9I468)
- Salmonella typhi: cobD, Threonine-phosphate decarboxylase (Q8Z8H8)
- Sinorhizobium sp: cobC, Threonine-phosphate decarboxylase (P21633; by similarity)

Literature: PMID:12195810, PMID:9446573, PMID:11939774
